Cradd (MGI:MGI:1336168)
Organism: Mus musculus
Type: Gene Ontology causal activity model

Annotated activities:
- Cradd acts causally upstream of or within obsolete positive regulation of cysteine-type endopeptidase activity [genetic interaction: PMID 16183742]
- Cradd acts causally upstream of or within positive regulation of apoptotic signaling pathway [genetic interaction: PMID 16183742]